Possible Homo sapiens genes, matched automatically to the figure's text: PTEN, TSC1, TSC2, CAV1, GRB2

Caption: Illustrative representation of molecular mechanisms of obesity-induced non-communicable diseases. a, obesity-induced type 2 diabetes. (i) The insulin signaling pathway begins with phosphorylated IRS1/2 activates the PI3K-Akt/PKB and MAPK signaling pathways which regulate metabolic processes and growth signaling. Pro-inflammatory factors secreted by obese WATME trigger the activation of (ii) the MAPK and (iii) the JAK/STAT signaling pathways, which subsequently inhibit insulin signaling, impair insulin sensitivity, and ultimately result in insulin resistance. b, obesity-induced coronary heart disease. Pro-inflammatory factors secreted by obese WATME exert atherogenic effects by generating RONS through the activation of (iv) the IKK/NF-κB, JAK/STAT/NF-κB, and (v) the Ang II signaling pathways. Additionally, the pro-inflammatory factors generate vasoconstrictors through activating (vi) the MAPK/ERK signaling pathway. c, obesity-induced breast cancer. Obese WATME facilitates the progression and metastasis of breast cancer by activating (vii) the MAPK/p38, the PI3K/PKB, and (viii) the JAK/STAT3 signaling pathways
Paper: Immunotherapy targeting the obese white adipose tissue microenvironment: Focus on non-communicable diseases. Lia Priscilla, et al. Bioact Mater. 2024 May;35(NA). PMC10884763, F3
Pathway figure: Illustrative representation of molecular mechanisms of obesity-induced non-communicable diseases
